# p-cumate 2,3-dioxygenase subunit alpha
KEGG ortholog K10619
Symbol: cmtAb
EC: 1.14.12.25

Reactions catalysed:
  p-Cumate + Oxygen + NADH + H+ <=> cis-2,3-Dihydroxy-2,3-dihydro-p-cumate + NAD+ (R05247)

Pathways:
  Xylene degradation (map00622)
  Metabolic pathways (map01100)
  Microbial metabolism in diverse environments (map01120)
  Degradation of aromatic compounds (map01220)

Modules:
  Cumate degradation, p-cumate => 2-oxopent-4-enoate + 2-methylpropanoate (M00539)

Functional classification:
  Enzymes > 1. Oxidoreductases > 1.14  Acting on paired donors, with incorporation or reduction of molecular oxygen > 1.14.12  With NADH or NADPH as one donor, and incorporation of two atoms of oxygen into the other donor > 1.14.12.25  p-cumate 2,3-dioxygenase
  Dioxygenases [br01602.html] > Dioxygenases in aromatic ring cleavage

Genes in model organisms:
  Pseudomonas aeruginosa PAO1: PA2083

Cross-references:
  COG: COG4638
  GO: 0018570

References:
  Eaton RW. p-Cumate catabolic pathway in Pseudomonas putida Fl: cloning and characterization of DNA carrying the cmt operon. J Bacteriol 178:1351-62 (1996) PMID:8631713
